# YdfD/YisV regulon

Organism: Bacillus clausii KSM-K16
Source: RegPrecise 3
Regulator type: Transcription factor
Regulation mode: repressor (activator)
Size: 2 genes in 2 operons
Method: comparative genomics reconstruction; positions are relative to the first gene's start codon

Regulated operons:
- yisV. Site: ACCACCAATTGGCTGGGAAAAGACCCAACCA at -50 (score -1.9). Genes: yisV (ABC1201): Transcriptional regulator, GntR (GabR/MocR) family.
- yisU. Site: TGGTTGGGTCTTTTCCCAGCCAATTGGTGGT at -88 (score 6.9). Genes: yisU (ABC1202): Hypothetical efflux transporter, LysE family.

Biological process: Metabolite transport
Regulator family: GntR/MocR
Regulator locus tag: ABC1201
Regulog: YdfD/YisV - Bacillales
